OR10J1 (olfactory receptor, family 10, subfamily J, member 1)
Signalling relations curated in SPIKE. Organism: Homo sapiens.

- Member of: Olfactory receptors-F10 (family)
- Interacts with: TRAF6 (Y2H) [PMID 17145710]